Label-free LC–MS/MS proteomics analyses reveal proteomic changes in oxidative stress and the SOD antioxidant strategy in TM cells
Label-free LC–MS/MS proteomics analyses reveal proteomic changes in oxidative stress and the SOD antioxidant strategy in TM cells. Qian Li, et al. Clin Proteomics. 2022;19:12. PMC9107190, F9

The process and major proteins of AGE-RAGE signaling pathway in diabetic complications. The upregulated DEPs, ICAM1 and TGFβr2 were highlighted in a blue frame

Text mining of the figure suggests these Homo sapiens genes: ACE, DAO, SMAD4, BAS, SELE, MMP2, TNF, PIN1
